A computational model of the ionic currents, Ca2+ dynamics and action potentials underlying contraction of isolated uterine smooth muscle (CellML model, repository ShaheimOH/TongReducedChaste)

Publication: PMID 21559514

This CellML model is based on a translation of the original C code. The equations are validated using OpenCell and all units are consistent. The model can be run in both OpenCell (version 0.8) and OpenCOR (version 0.4) environments using any of the integration methods. To recreate the published results, for example figure 12 from the original paper, apply a suitable stimulating current and integrate the model for a total 10 sec with a time step of 0.02 ms.
ABSTRACT: Uterine contractions during labor are discretely regulated by rhythmic action potentials (AP) of varying duration and form that serve to determine Ca2+ -dependent force production. We have employed a computational biology approach to develop a fuller understanding of the complexity of excitation-contraction coupling of uterine smooth muscle cells (USMC). Our overall aim is to establish a mathematical platform of sufficient biophysical detail to quantitatively describe known uterine E-C coupling parameters and thereby inform future empirical investigations of physiological and pathophysiological mechanisms governing normal and dysfunctional labors. From published and unpublished data we construct mathematical models for thirteen ionic currents of USMCs: Ca2+ currents (L- and T-type), Na+ current, and hyperpolarization-activated current, three voltage-gated K+ currents, Ca2+ -activated K+ current,Ca2+ -activated Cl- current, non-specific cation current, Na+ -Ca2+ exchanger, Na+ -K+ pump and background current. The magnitudes and kinetics of each current system in a spindle shaped single cell with a specified surface area:volume ratio is described by differential equations, in terms of maximal conductances, electrochemical gradient, voltage-dependent activation/inactivation gating variables and temporal changes in intracellular Ca2+ computed from known Ca2+ fluxes. These quantifications are validated by the reconstruction of the individual experimental ionic currents obtained under voltage-clamp. Phasic contraction is modelled in relation to the time constant of changing [Ca2+ ]i . This integrated model is validated by its reconstruction of the different action potential configurations of USMCs (spikes,plateau and bursts of spikes), the change from bursting to plateau type AP produced by estradiol, and of simultaneous experimental recordings of spontaneous AP, [Ca2+ ]i and phasic force. In summary, our advanced mathematical model provides a powerful tool to investigate the physiological ionic mechanisms underlying the genesis of uterine electrical excitation-contraction coupling of labor and parturition. This will furnish the evolution of descriptive and predictive quantitative models of myometrial electrogenesis at the whole cell and tissue levels.
The original paper reference is cited below:
A computational model of the ionic currents, Ca2+ dynamics and action potentials underlying contraction of isolated uterine smooth muscle. Wing-Chiu Tong, Cecilia Y. Choi, Sanjay Kharche, Arun V. Holden, Henggui Zhang and Michael J. Taggart, 2011, PLoS One, 6(4), e18685. PubMed ID: 21559514

Component interface
  values: I_hold = 0 pA per pF, I_test = -0.5 pA per pF, test_start = 1000 msec, test_end = 3000 msec
  Ist = {I_test if time > test_start and time < test_end; otherwise I_hold}
Component membrane_potential
  values: v = -53.9092 mV
  I_Ca_tot = ical + icat + insca
  I_tot = ina + ical + icat + icl + ik1 + iBKa + iBKab + insna + insk + insca + ib
  d(v)/dtime = -(I_tot + Ist)
Component Ca_Concentrations
  values: cai = 0.000116188 mM, conversion = 1000 mM to M
  J_Ca_mem = AV * Cm * buff / (zca * frdy) * I_Ca_tot
  jcamem_plot = J_Ca_mem * conversion
  jpmca_plot = jpmca * conversion
  jnaca_plot = jnaca * conversion
  J_tot = J_Ca_mem + jnaca + jpmca
  d(cai)/dtime = -J_tot
Component parameters
  ki = 140
  nai = 4
  cli = 46
  ko = 6
  cao = 2.5
  nao = 130
  clo = 130
  mgo = 0.5
  buff = 0.0169
  AV = 4
  zca = 2
  zna = 1
  zk = 1
  R = 8314
  frdy = 96485
  temp = 308
  Cm = 1
  gna = 0.0895
  gcal = 0.6
  ecal = 45
  kmca = 0.001
  gcat = 0.058
  ecat = 42
  gkca = 0.8
  gb = 0.004
  gk1 = 0.7
  gbka = 0.2
  gbkab = 0.1
  gcl = 0.1875
  gns = 0.0123
  PnsK = 1.3
  PnsNa = 0.9
  PnsCa = 0.89
  PnsCs = 1
  gnsCa = 0.5
  gnsNa = 1
  gnsK = 1.19
  gnsCs = 1.6
  PK = 1
  PNa = 0.35
  Jpmca = 3.5e-07
  Kmpmca = 0.0005
  npmca = 2
  Jnaca = 3.5e-06
  Kmallo = 0.0003
  nallo = 4
  ksat = 0.27
  xgamma = 0.35
  Kmnai = 30
  Kmcai = 0.007
  Kmnao = 87.5
  Kmcao = 1.3
  Fmax = 3
  FKm = 161.301
  Fn = 3.60205
  vFRT = v * frdy / (R * temp)
  ena = R * temp / frdy * ln(nao / nai)
  ek = R * temp / frdy * ln(ko / ki)
  ecl = R * temp / frdy * ln(cli / clo)
  enscc = R * temp / frdy * ln((PnsK * ko + PnsNa * nao + 4 * PnsCa * cao / (1 + exp(vFRT))) / (PnsK * ki + PnsNa * nai + 4 * PnsCa * cai / (1 + exp(vFRT))))
Component Ca_dependent_Force
  values: conversion = 1e-06 nM to mM, w = 0.234524
  wss = 1 / (1 + (FKm * conversion / cai)^Fn)
  wtc = 4000 * (0.234845 + (1 - 0.234845) / (1 + (cai / (FKm * conversion))^Fn))
  Force = Fmax * (w - 0.2345)
  d(w)/dtime = (wss - w) / wtc
Component I_Na
  values: h = 0.404599
  mss = 1 / (1 + exp((-(v + 35.9584)) / 9.24013))
  hss = 1 / (1 + exp((v + 57) / 8))
  htc = 0.9 + 1002.85 / (1 + ((v + 47.5) / 1.5)^2)
  ina = gna * mss * mss * mss * hss * (v - ena)
Component I_CaL
  values: f2 = 0.906597
  fca = 1 / (1 + (cai / kmca)^4)
  dss = 1 / (1 + exp((-(v + 22)) / 7))
  fss = 1 / (1 + exp((v + 38) / 7))
  f2tc = 90.9699 * (1 - 1 / ((1 + exp((v + 13.9629) / 45.3782)) * (1 + exp((-(v + 9.49866)) / 3.3945))))
  ical = gcal * fca * dss * dss * (0.8 * fss + 0.2 * f2) * (v - ecal)
  d(f2)/dtime = (fss - f2) / f2tc
Component I_CaT
  bss = 1 / (1 + exp((-(v + 54.23)) / 9.88))
  gss = 0.02 + 0.98 / (1 + exp((v + 72.978) / 4.64))
  icat = gcat * bss * bss * gss * (v - ecat)
Component I_b
  ib = gb * (v - ek)
Component I_K1
  values: q = 0.206036, r1 = 0.192224, r2 = 0.19328
  qss = 0.978613 / (1 + exp((-(v + 18.6736)) / 26.6606))
  rss = 1 / (1 + exp((v + 63) / 6.3))
  qtc = 500 / (1 + ((v + 60.71) / 15.79)^2)
  r1tc = 5000 / (1 + ((v + 62.7133) / 35.8611)^2)
  r2tc = 30000 + 220000 / (1 + exp((v + 22) / 4))
  ik1 = gk1 * q * q * (0.38 * r1 + 0.63 * r2) * (v - ek)
  d(q)/dtime = (qss - q) / qtc
  d(r1)/dtime = (rss - r1) / r1tc
  d(r2)/dtime = (rss - r2) / r2tc
Component I_BKa
  values: conversion = 1000 mM to M
  xass_z = (-0.749234) / (1 + ((cai * conversion - 0.0630535) / 0.161942)^2) + 8.38384 / (1 + ((cai * conversion + 1538.29) / 739.057)^2)
  xass_vh = 5011.47 / (1 + ((cai * conversion + 0.237503) / 0.000239278)^0.42291) - 37.5137
  xass = 1 / (1 + exp((-xass_z) * frdy * (v - xass_vh) / (R * temp)))
  iBKa = gkca * gbka * xass * (v - ek)
Component I_BKab
  values: conversion = 1000 mM to M
  xabss_z = (-0.681249) / (1 + ((cai * conversion - 0.218988) / 0.428335)^2) + 1.40001 / (1 + ((cai * conversion + 228.71) / 684.946)^2)
  xabss_vh = 8540.23 / (1 + ((cai * conversion + 0.401189) / 0.00399115)^0.668054) - 109.275
  xabss = 1 / (1 + exp((-xabss_z) * frdy * (v - xabss_vh) / (R * temp)))
  iBKab = gkca * gbkab * xabss * (v - ek)
Component I_Cl
  values: c = 0.000376441
  K1cl = 0.0006 * exp(2.53 * vFRT)
  K2cl = 0.1 * exp((-5) * vFRT)
  css = 1 / (1 + K2cl * ((K1cl / cai)^2 + K1cl / cai + 1))
  ctc = -160 + 210 / (1 + exp((v + 4.56) / 11.62)) + 170 / (1 + exp((-(v + 25.5)) / 11.62))
  icl = gcl * c * (v - ecl)
  d(c)/dtime = (css - c) / ctc
Component I_ns
  values: tinyamount = 1e-08 mM
  fmg = 0.108043 + 0.903902 / (1 + (mgo / 0.281007)^1.29834)
  gs_nao = 1 / 0.0123 * 0.03 / (1 + (150 / (nao + tinyamount))^2)
  gs_ko = 1 / 0.0123 * 0.03 / (1 + (150 / (ko + tinyamount))^2)
  gs_cao = 1 / 0.000525 * 0.03 / (1 + (150 / (cao + tinyamount))^2)
  insca = fmg * gs_cao * gnsCa * gns * (v - enscc)
  insna = fmg * gs_nao * gnsNa * gns * (v - enscc)
  insk = fmg * gs_ko * gnsK * gns * (v - enscc)
Component J_NaCa
  values: jnaca_sign = -1
  f1naca = exp((xgamma - 1) * vFRT)
  f2naca = exp(xgamma * vFRT)
  fallo = 1 / (1 + (Kmallo / cai)^nallo)
  naca_Eup = nai^3 * cao * f2naca - nao^3 * cai * f1naca
  naca_Ed1 = 1 + ksat * f1naca
  naca_Ed2 = Kmcao * nai^3 + Kmnao^3 * cai + Kmnai^3 * cao * (1 + cai / Kmcai)
  naca_Ed3 = cao * nai^3 + nao^3 * cai + nao^3 * Kmcai * (1 + (nai / Kmnai)^3)
  jnaca = jnaca_sign * Jnaca * fallo * naca_Eup / (naca_Ed1 * (naca_Ed2 + naca_Ed3))
Component J_PMCA
  jpmca = Jpmca / (1 + (Kmpmca / cai)^npmca)